RAP1A (Homo sapiens): relations recorded in Comparative Toxicogenomics Database
Gene-to-gene relations here were derived automatically, often by joining two papers through a shared chemical. They need not mean that one gene acts on the other.

RAP1A has its expression controlled by MAGI1 [PMID 32198055]; MIR486-1 [PMID 32198055].
RAP1A has its state changed by AQP7 [PMID 11972053, 32406909]; AQP9 [PMID 11972053, 19341753, 32406909]; AS3MT [PMID 28537708, 32406909]; CTSL [PMID 23968587, 32406909]; GSTO1 [PMID 16930657, 32406909]; OGA; PNP [PMID 12928150, 19248796, 32406909]; SLCO1B1 [PMID 16479312, 32406909].
RAP1A is affected by 17beta-estradiol [PMID 16514628]; 2,2',4,4'-Tetrabromodiphenyl ether [PMID 31675489]; 2,4,6-tribromophenol [PMID 31675489]; 2,4-dibromophenyl 2,4,6-tribromophenyl ether [PMID 31675489]; 3',5'-cyclic AMP [PMID 24701590]; 3,3',5,5'-tetrabromobisphenol A [PMID 31675489]; Arsenic [PMID 25304211]; Bisphenol B [PMID 34186270]; CGP 52608 [PMID 28238834]; Ca ++ [PMID 18190680]; GGTI-2133 [PMID 25578243]; LY294002 [PMID 16963453]; Lactic Acid [PMID 30851411]; Pitavastatin [PMID 37956312]; Risedronic acid [PMID 11595616, 16619218, 16675582, 18751388]; SU6656 [PMID 16963453]; afimoxifene [PMID 16514628]; alendronic acid [PMID 11595616, 19405951]; all-trans-retinoic acid [PMID 33167477]; arsenite(3-) [PMID 32406909]; beauvericin [PMID 32407736]; benzo[a]pyrene [PMID 27901495]; bisphenol F [PMID 34186270]; cerivastatin [PMID 25578243]; chenodeoxycholic acid [PMID 32152650].
RAP1A is affected by cortisol [PMID 25763180]; cyclosporin A [PMID 25562108, 32152650]; decabromodiphenyl ether [PMID 31675489]; deoxycholic acid [PMID 32152650]; dicrotophos [PMID 28302478]; diethylstilbestrol [PMID 36621641]; enniatin [PMID 32407736]; enzyme inhibitor [PMID 23301498]; ethyl methanesulfonate [PMID 23649840]; fluvastatin [PMID 16996129]; fonofos [PMID 22847954]; fulvestrant [PMID 16514628]; geranyl diphosphate [PMID 19819230]; geranylgeraniol [PMID 16539721, 19819230]; glycochenodeoxycholic acid [PMID 32152650]; glycocholic acid [PMID 32152650]; glycodeoxycholic acid [PMID 32152650]; hemin [PMID 32198055]; hydralazine [PMID 17183730]; hydroquinone [PMID 32198055]; ivermectin [PMID 32959892]; lovastatin [PMID 12467231]; methylmercury chloride [PMID 28001369]; mevalonic acid [PMID 12671036, 25578243]; mifepristone [PMID 25763180].
RAP1A is affected by myrtenol [PMID 12671036]; nefazodone [PMID 32152650]; nickel atom [PMID 25583101]; nitric oxide [PMID 16963453]; pamidronate [PMID 11595616]; parathion [PMID 22847954]; perillyl alcohol [PMID 12671036]; perillyl aldehyde [PMID 12671036]; pitavastatin [PMID 37956312]; quercitrin [PMID 25193878]; raloxifene hydrochloride [PMID 16514628]; simvastatin [PMID 20018177, 22120639, 25578243, 37956312]; sodium arsenite [PMID 12016162]; terbufos [PMID 22847954]; valproic acid [PMID 17183730, 19101580]; wortmannin [PMID 16963453]; zoledronic acid [PMID 12406088, 16539721, 16602111, 16675582, 16996129, 19442620 and 3 more].
RAP1A is in a complex with G3BP1; RORA.